trans-dodec-2-enoyl-CoA reductase
KEGG reaction R03856

Equation:
Lauroyl-CoA + NADP+ <=> 2-trans-Dodecenoyl-CoA + NADPH + H+

Compounds:
* NADPH (C00005, C21H30N7O17P3)
* NADP+ (C00006, C21H29N7O17P3)
* H+ (C00080, H)
* Lauroyl-CoA (C01832, C33H58N7O17P3S)
* 2-trans-Dodecenoyl-CoA (C03221, C33H56N7O17P3S)

Substrate-product pairs:
* NADPH / NADP+ (RC00001)
* Lauroyl-CoA / 2-trans-Dodecenoyl-CoA (RC00052)

Pathways:
* Fatty acid elongation (map00062)
* Metabolic pathways (map01100)
* Fatty acid metabolism (map01212)

Modules:
* Fatty acid elongation in mitochondria (M00085)

Enzymes:
* trans-2-enoyl-CoA reductase (NADPH) (EC 1.3.1.38)
* acyl-CoA dehydrogenase (NADP+) (EC 1.3.1.8)

Orthologs:
* mitochondrial enoyl-[acyl-carrier protein] reductase / trans-2-enoyl-CoA reductase (MECR, NRBF1, K07512): human MECR; budding yeast ETR1; Arabidopsis AT3G45770
